EMC1
Organism: Homo sapiens
Protein name: ER membrane protein complex subunit 1

Receptors in cell-cell communication lists:
- PRLR (Prolactin receptor): listed by NicheNet v2